# two-component system, OmpR family, response regulator YxdJ
KEGG ortholog K11634
Symbol: yxdJ

## Pathways
* Two-component system (map02020)

## Functional classification
* KEGG Orthology (KO) > Brite Hierarchies > Protein families: signaling and cellular processes > Two-component system
* Two-component system > OmpR family > YxdK-YxdJ (antimicrobial peptide response)

## Genes in model organisms
* Bacillus subtilis subsp. subtilis 168: yxdJ

## Cross-references
* COG: COG0745
* GO: 0000156

## References
* Pietiainen M et al. Cationic antimicrobial peptides elicit a complex stress response in Bacillus subtilis that involves ECF-type sigma factors and two-component signal transduction systems. Microbiology 151:1577-92 (2005) PMID:15870467 [Bacillus]
